Caption: Figure.
Paper: Modification of Cys residues in human thioredoxin-1 by p-benzoquinone causes inhibition of its catalytic activity and activation of the ASK1/p38-MAPK signalling pathway. Nan Shu, et al. Redox Biol. 2020 Jan;29:101400. PMC6926358, GA1
Pathway figure: Modification of Cys residues in human thioredoxin-1 by p-benzoquinone causes inhibition of its catalytic activity and activation of the ASK1/p38-MAPK signalling pathway
